7(8)-dihydroisojusticidin B (cpd33429) in ModelSEED biochemistry

formula C21H18O6, charge 0, mass 366.37; SMILES COc1ccc2c(c1OC)=C(c1ccc3c(c1)OCO3)C1C(=O)OCC1C=2; InChIKey KVJMOKJOWFCXDP-UHFFFAOYSA-N

MetaCyc CPD-20991

Formed in:
- NAD + 7(8),7'(8')-tetrahydroisojusticidin B <=> NADH + H+ + 7(8)-dihydroisojusticidin B (rxn46882)
Consumed in:
- NAD + 7(8)-dihydroisojusticidin B => NADH + H+ + isojusticidin B (rxn43034)